A glycan

## Properties
  Mass: 1492.4 (Cer)
  Composition: (Gal)3 (Glc)1 (GlcNAc)2 (LFuc)1 (Neu5Ac)1 (Cer)1

## Classification
  Glycan epitopes [br08111.html]

This glycan is (Gal)3 (Glc)1 (GlcNAc)2 (LFuc)1 (Neu5Ac)1 (Cer)1.
KEGG glycan G01147

## Cross-references
  CCSD
  :
  1507
  1658
  5411
  15274
  22621
  GlyTouCan:
  G01296LJ
  JCGGDB:
  JCGG-STR013221
